Kuraridinol
KEGG compound C17445

## Properties
Formula: C26H32O7
Exact mass: 456.2148
Mol weight: 456.53

## Classification
Lipids > PK  Polyketides > PK12 Flavonoids > PK1212 Chalcones and dihydrochalcones

## Cross-references
PubChem: 96023795
ChEBI: 81094
LIPIDMAPS: LMPK12120283
KNApSAcK: C00007149
J-GLOBAL: J9.924D
